Pathway figure: CaM/BAG5/Hsc70 signaling complex dynamically regulates leaf senescence
Paper: CaM/BAG5/Hsc70 signaling complex dynamically regulates leaf senescence. Luhua Li, et al. Sci Rep. 2016;6:31889. PMC4990970, F6

Caption: At low calcium levels, apo-CaM and the ATPase domain of Hsc70 independently bind AtBAG5. The AtBAG5/Hsc70 complex promotes ROS production and SAG transcription, leading to accelerated leaf senescence. At high calcium levels, holo-CaM alters its binding mode to AtBAG5, which disrupts Hsc70 binding. The release of Hsc70 inhibits the amplification of ROS and further inhibits the senescence pathway.
